brilliant green
Homo sapiens, Comparative Toxicogenomics Database, MeSH C006798

Brilliant green results in decreased expression of protein:
- CCND1, IKBKE (PMID 26177467)
- TXN2 (PMID 21215310)

Brilliant green results in increased expression of mRNA:
- LONP1 (PMID 21215310)

Brilliant green results in increased oxidation of protein:
- TXN (PMID 21215310)

Interactions in context:
- brilliant green results in increased cleavage of and results in increased activity of CASP3 protein (PMID 26177467)
- brilliant green results in increased cleavage of and results in increased activity of CASP7 protein (PMID 26177467)
- brilliant green inhibits the reaction [SLC22A2 protein results in increased uptake of 4-(4-dimethylaminostyryl)-1-methylpyridinium] (PMID 21599003)
- brilliant green results in increased oxidation of and results in increased degradation of TXN2 protein (PMID 21215310)
- TXN2 protein affects the susceptibility to brilliant green (PMID 21215310)

Effects on cell and tissue processes:
- brilliant green results in increased negative regulation of cell population proliferation, in Breast, MCF-7 Cells (PMID 26177467)
- brilliant green results in increased positive regulation of cell death, in HeLa Cells (PMID 21215310)
- brilliant green results in increased positive regulation of release of cytochrome c from mitochondria, in HeLa Cells, Mitochondria (PMID 21215310)
- [brilliant green results in decreased superoxide anion generation] which results in decreased abundance of Superoxides, in Breast, MCF-7 Cells (PMID 26177467)
